Reaction: Carbobenzoxy-Gly-Gly (MNXM162825) + L-phenylalanine (MNXM741664) = Carbobenzoxy-Gly-Gly-Phe (MNXM167379) + H2O (WATER)
Not balanced or not checked.
Compounds:
- Carbobenzoxy-Gly-Gly (MNXM162825; sabiorkM:26757)
- L-phenylalanine (MNXM741664; chebi:58095), C9H11NO2, charge 0, SMILES [NH3+][C@@H](CC1=CC=CC=C1)C(=O)[O-]
- Carbobenzoxy-Gly-Gly-Phe (MNXM167379; sabiorkM:26759)
- H2O (WATER; mnx:WATER), H2O, charge 0, SMILES [H]O[H]

The same reaction in each source database:
- SABIO-RK: H2O + Carbobenzoxy-Gly-Gly-Phe = Phenylalanine + Carbobenzoxy-Gly-Gly

Names: carboxypeptidase A; carboxypeptidase A2
EC numbers: 3.4.17.1 (carboxypeptidase A); 3.4.17.15 (carboxypeptidase A2)
Source identifiers: SABIO-RK 11620
MetaNetX MNXR130653
